linalyl acetate
Homo sapiens, Comparative Toxicogenomics Database, MeSH C074463

Linalyl acetate results in increased expression of mRNA:
- CTSD, GREB1, PGR (PMID 31393563)

Linalyl acetate results in increased activity of protein:
- ESR1 (PMID 31393563)

Interactions in context:
- [beta-thujone co-treated with linalyl acetate co-treated with sabinene co-treated with linalool co-treated with Camphor co-treated with myrcene co-treated with Eucalyptol co-treated with caryophyllene co-treated with spathulenol] results in decreased expression of ACACA mRNA (PMID 38000518)
- [beta-thujone co-treated with linalyl acetate co-treated with sabinene co-treated with linalool co-treated with Camphor co-treated with myrcene co-treated with Eucalyptol co-treated with caryophyllene co-treated with spathulenol] results in increased expression of ACACB mRNA (PMID 38000518)
- [beta-thujone co-treated with linalyl acetate co-treated with sabinene co-treated with linalool co-treated with Camphor co-treated with myrcene co-treated with Eucalyptol co-treated with caryophyllene co-treated with spathulenol] results in decreased expression of ACLY mRNA (PMID 38000518)
- [beta-thujone co-treated with linalyl acetate co-treated with sabinene co-treated with linalool co-treated with Camphor co-treated with myrcene co-treated with Eucalyptol co-treated with caryophyllene co-treated with spathulenol] results in decreased expression of ACTA2 mRNA (PMID 38000518)
- [beta-thujone co-treated with linalyl acetate co-treated with sabinene co-treated with linalool co-treated with Camphor co-treated with myrcene co-treated with Eucalyptol co-treated with caryophyllene co-treated with spathulenol] results in increased expression of AHR mRNA (PMID 38000518)
- [beta-thujone co-treated with linalyl acetate co-treated with sabinene co-treated with linalool co-treated with Camphor co-treated with myrcene co-treated with Eucalyptol co-treated with caryophyllene co-treated with spathulenol] results in increased expression of AKT1 mRNA (PMID 38000518)
- linalyl acetate inhibits the reaction [Testosterone results in increased activity of AR protein] (PMID 31393563)
- [beta-thujone co-treated with linalyl acetate co-treated with sabinene co-treated with linalool co-treated with Camphor co-treated with myrcene co-treated with Eucalyptol co-treated with caryophyllene co-treated with spathulenol] results in decreased expression of CAT mRNA (PMID 38000518)
- [beta-thujone co-treated with linalyl acetate co-treated with sabinene co-treated with linalool co-treated with Camphor co-treated with myrcene co-treated with Eucalyptol co-treated with caryophyllene co-treated with spathulenol] results in decreased expression of COL1A1 mRNA (PMID 38000518)
- [beta-thujone co-treated with linalyl acetate co-treated with sabinene co-treated with linalool co-treated with Camphor co-treated with myrcene co-treated with Eucalyptol co-treated with caryophyllene co-treated with spathulenol] results in increased expression of CPT1A mRNA (PMID 38000518)
- [beta-thujone co-treated with linalyl acetate co-treated with sabinene co-treated with linalool co-treated with Camphor co-treated with myrcene co-treated with Eucalyptol co-treated with caryophyllene co-treated with spathulenol] results in increased expression of CPT2 mRNA (PMID 38000518)
- [beta-thujone co-treated with linalyl acetate co-treated with sabinene co-treated with linalool co-treated with Camphor co-treated with myrcene co-treated with Eucalyptol co-treated with caryophyllene co-treated with spathulenol] results in increased expression of CTGF mRNA (PMID 38000518)
- Fulvestrant inhibits the reaction [linalyl acetate results in increased expression of CTSD mRNA] (PMID 31393563)
- [beta-thujone co-treated with linalyl acetate co-treated with sabinene co-treated with linalool co-treated with Camphor co-treated with myrcene co-treated with Eucalyptol co-treated with caryophyllene co-treated with spathulenol] results in increased expression of CYP1A1 mRNA (PMID 38000518)
- linalyl acetate inhibits the reaction [Testosterone results in increased expression of CYP4F8 mRNA] (PMID 31393563)
- [beta-thujone co-treated with linalyl acetate co-treated with sabinene co-treated with linalool co-treated with Camphor co-treated with myrcene co-treated with Eucalyptol co-treated with caryophyllene co-treated with spathulenol] results in increased expression of DGAT1 mRNA (PMID 38000518)
- NCOA2 protein promotes the reaction [linalyl acetate results in increased activity of ESR1 protein] (PMID 31393563)
- [beta-thujone co-treated with linalyl acetate co-treated with sabinene co-treated with linalool co-treated with Camphor co-treated with myrcene co-treated with Eucalyptol co-treated with caryophyllene co-treated with spathulenol] results in increased expression of FASN mRNA (PMID 38000518)
- [beta-thujone co-treated with linalyl acetate co-treated with sabinene co-treated with linalool co-treated with Camphor co-treated with myrcene co-treated with Eucalyptol co-treated with caryophyllene co-treated with spathulenol] results in increased expression of FOXO1 mRNA (PMID 38000518)
- [beta-thujone co-treated with linalyl acetate co-treated with sabinene co-treated with linalool co-treated with Camphor co-treated with myrcene co-treated with Eucalyptol co-treated with caryophyllene co-treated with spathulenol] results in increased expression of GPX1 mRNA (PMID 38000518)
- Fulvestrant inhibits the reaction [linalyl acetate results in increased expression of GREB1 mRNA] (PMID 31393563)
- [beta-thujone co-treated with linalyl acetate co-treated with sabinene co-treated with linalool co-treated with Camphor co-treated with myrcene co-treated with Eucalyptol co-treated with caryophyllene co-treated with spathulenol] results in increased expression of GSR mRNA (PMID 38000518)
- [beta-thujone co-treated with linalyl acetate co-treated with sabinene co-treated with linalool co-treated with Camphor co-treated with myrcene co-treated with Eucalyptol co-treated with caryophyllene co-treated with spathulenol] results in increased expression of MLYCD mRNA (PMID 38000518)
- [beta-thujone co-treated with linalyl acetate co-treated with sabinene co-treated with linalool co-treated with Camphor co-treated with myrcene co-treated with Eucalyptol co-treated with caryophyllene co-treated with spathulenol] results in increased expression of NFE2L2 mRNA (PMID 38000518)
- [beta-thujone co-treated with linalyl acetate co-treated with sabinene co-treated with linalool co-treated with Camphor co-treated with myrcene co-treated with Eucalyptol co-treated with caryophyllene co-treated with spathulenol] results in increased expression of NFKB1 mRNA (PMID 38000518)
- Fulvestrant inhibits the reaction [linalyl acetate results in increased expression of PGR mRNA] (PMID 31393563)
- [beta-thujone co-treated with linalyl acetate co-treated with sabinene co-treated with linalool co-treated with Camphor co-treated with myrcene co-treated with Eucalyptol co-treated with caryophyllene co-treated with spathulenol] results in increased expression of PPARA mRNA (PMID 38000518)
- [beta-thujone co-treated with linalyl acetate co-treated with sabinene co-treated with linalool co-treated with Camphor co-treated with myrcene co-treated with Eucalyptol co-treated with caryophyllene co-treated with spathulenol] results in increased expression of PTGS1 mRNA (PMID 38000518)
- linalyl acetate inhibits the reaction [Testosterone results in increased expression of SEC14L2 mRNA] (PMID 31393563)
- [beta-thujone co-treated with linalyl acetate co-treated with sabinene co-treated with linalool co-treated with Camphor co-treated with myrcene co-treated with Eucalyptol co-treated with caryophyllene co-treated with spathulenol] results in increased expression of SNAI1 mRNA (PMID 38000518)
- [beta-thujone co-treated with linalyl acetate co-treated with sabinene co-treated with linalool co-treated with Camphor co-treated with myrcene co-treated with Eucalyptol co-treated with caryophyllene co-treated with spathulenol] results in increased expression of SOD1 mRNA (PMID 38000518)
- [beta-thujone co-treated with linalyl acetate co-treated with sabinene co-treated with linalool co-treated with Camphor co-treated with myrcene co-treated with Eucalyptol co-treated with caryophyllene co-treated with spathulenol] results in decreased expression of TGFB1 mRNA (PMID 38000518)
- linalyl acetate inhibits the reaction [Testosterone results in increased expression of UGT2B28 mRNA] (PMID 31393563)
- [beta-thujone co-treated with linalyl acetate co-treated with sabinene co-treated with linalool co-treated with Camphor co-treated with myrcene co-treated with Eucalyptol co-treated with caryophyllene co-treated with spathulenol] results in increased expression of ZEB1 mRNA (PMID 38000518)
- [beta-thujone co-treated with linalyl acetate co-treated with sabinene co-treated with linalool co-treated with Camphor co-treated with myrcene co-treated with Eucalyptol co-treated with caryophyllene co-treated with spathulenol] results in increased expression of ZEB2 mRNA (PMID 38000518)

Effects on cell and tissue processes:
- [beta-thujone co-treated with linalyl acetate co-treated with sabinene co-treated with linalool co-treated with Camphor co-treated with myrcene co-treated with Eucalyptol co-treated with caryophyllene co-treated with spathulenol] results in increased positive regulation of actin filament depolymerization, in Liver, Hepatic Stellate Cells, Cell Line (PMID 38000518)
- [beta-thujone co-treated with linalyl acetate co-treated with sabinene co-treated with linalool co-treated with Camphor co-treated with myrcene co-treated with Eucalyptol co-treated with caryophyllene co-treated with spathulenol] results in increased positive regulation of reactive oxygen species biosynthetic process, in Liver, Hepatic Stellate Cells, Cell Line (PMID 38000518)
- [beta-thujone co-treated with linalyl acetate co-treated with sabinene co-treated with linalool co-treated with Camphor co-treated with myrcene co-treated with Eucalyptol co-treated with caryophyllene co-treated with spathulenol] results in increased positive regulation of triglyceride biosynthetic process, in Liver, Hepatic Stellate Cells, Cell Line (PMID 38000518)
